EC 3.2.1.150: oligoxyloglucan reducing-end-specific cellobiohydrolase (BRENDA)
Reaction: Hydrolysis of cellobiose from the reducing end of xyloglucans consisting of a (1->4)-beta-linked glucan carrying alpha-D-xylosyl groups on O-6 of the glucose residues. To be a substrate, the first residue must be unsubstituted, the second residue may bear a xylosyl group, whether further glycosylated or not, and the third residue, which becomes the new terminus by the action of the enzyme, is preferably xylosylated, but this xylose residue must not be further substituted.
Class: Hydrolases > Glycosylases > Glycosidases, i.e. enzymes that hydrolyse O- and S-glycosyl compounds
Synonyms: 1,4-beta-D-glucan cellobiohydrolase, 1,4-beta-glucan cellobiohydrolase, 1,4-beta-glucan cellobiosidase, avicelase II, beta-1,4-cellobiopyranosidase, beta-1,4-cellobiosidase, beta-1,4-glucan cellobiohydrolase, beta-D-cellobiosidase, C1 cellulase, cellobiohydrolase, cellobiohydrolase I, cellobiohydrolase II, cellobiohydrolase, exo-, cellobiosidase, cellobiosidase, 1,4-beta-glucan, cellulase, C1, cellulose 1,4-beta-cellobiosidase, exo-1,4-beta-D-cellobiohydrolase, exo-beta-1,4-glucan cellobiohydrolase, exocellobiohydrolase, oligoxyloglucan reducing end-specific cellobiohydrolase, oligoxyloglucan reducing-end-specific cellobiohydrolase, OXG-RCBH, spezyme CP
MetaCyc pathways: xyloglucan degradation III (cellobiohydrolase)

Protein in Geotrichum sp.: Q8J0D2 (Q8J0D2: M128) [Yaoi 2002]; studied in [Yaoi 2003]; Q8J0D2 (M128) [Yaoi 2005, Yaoi 2004]
Natural substrates and products in Geotrichum sp.: oligoxyloglucan -> ? [Yaoi 2002, Yaoi 2003]
Substrates and products in Geotrichum sp.: heptasaccharide XXXG -> trisaccharide XG + tetrasaccharide XX [Yaoi 2002]; enzyme has endoglucanase activity, releases two glucosyl residue segments from the main chain [Yaoi 2002]; oligoxyloglucan -> ? (enzyme recognizes the reducing end of oligoxyloglucan and releases two glucosyl residue segments from the main chain) [Yaoi 2002, Yaoi 2003]; enzyme recognizes the reducing end of oligoxyloglucan and releases two glucosyl residue segments from the main chain [Yaoi 2003]; no activity with beta-1,3/4-glucan and carboxymethyl cellulose (CMC) [Yaoi 2005]; xyloglucan heptasaccharide -> ? [Yaoi 2005]
Specific activity in Geotrichum sp.: 11.6 µmol/min/mg [Yaoi 2002]; 15.31 µmol/min/mg [Yaoi 2002]; 15 µmol/min/mg (with xyloglucan heptasaccharide as substrate) [Yaoi 2005]
Variants in Geotrichum sp.: D35N (inactive) [Yaoi 2005, Yaoi 2004]; D465N (inactive) [Yaoi 2005, Yaoi 2004]; D490N (inactive) [Yaoi 2004]; E444Q (inactive) [Yaoi 2004]
Molecular weight in Geotrichum sp.: 97000 Da (SDS-PAGE) [Yaoi 2002]
pH optimum in Geotrichum sp.: 3.5-5 [Yaoi 2002]
Temperature optimum in Geotrichum sp.: 50-60 °C [Yaoi 2002]
pI in Geotrichum sp.: 6 [Yaoi 2002]; 6.1 [Yaoi 2002]
pH stability in Geotrichum sp.: 4-8 (stable at 45°C) [Yaoi 2002]; 4-8 (90% activity at 45°C) [Yaoi 2002]
Thermal stability in Geotrichum sp.: 50 °C (10% loss of activity after 10 min at pH 4) [Yaoi 2002]; 50 °C (90% activity after 10 min at pH 4) [Yaoi 2002]
Crystal structure in Geotrichum sp.: hanging drop vapor diffusion method [Yaoi 2003]; hanging- and sitting drop vapor diffusion method with polyethylene glycol 3000 and polyethylene glycol 400 as precipitants [Yaoi 2003]; at 2.2 A resolution [Yaoi 2004]
Cloning in Geotrichum sp.: expressed in Escherichia coli [Yaoi 2002]; expression in Escherichia coli [Yaoi 2004]
Renaturation in Geotrichum sp.: recombinant protein is expressed as insoluble inclusion bodies. Purified inclusion bodies were solubilized in 8 M urea. Renaturing by dialysis results in enzymatically active enzyme [Yaoi 2002]
Names used in Geotrichum sp.: OXG-RCBH [Yaoi 2002, Yaoi 2005, Yaoi 2004]; oligoxyloglucan reducing-end-specific cellobiohydrolase [Yaoi 2005, Yaoi 2004]

Protein in Geotrichum: sp. M128 [Yaoi 2007]
Substrates and products in Geotrichum: xyloglucan tetradecasaccharide -> ? (enzyme substrate specificity to the tetradecasaccharide, XXXGXXXG, is analyzed. Wild-type OXG-RCBH generates XXXGXX and XG due to its strict specificity) [Yaoi 2007]
Variants in Geotrichum: D465N (inactive OXG-RCBH is co-crystallized with a heptaxyloglucan substrate (XXXG) under conditions similar to the wild-type. There are no differences in the overall structure between the mutant and the wild-type) [Yaoi 2007]; DELTAG375-H385 (a deltaloop mutant (deletion mutant of the loop region, Gly375His385) is constructed. The mutant shows endo-activity with altered substrate recognition. More specifically, cleavage occurs randomly instead of at specific sites, most likely due to the misalignment of the substrate within the subsite. It is supposed that the loop imparts unique substrate specificity with exo-mode hydrolysis in OXG-RCBH) [Yaoi 2007]
pH optimum in Geotrichum: 4.5 (assay at) [Yaoi 2007]
Temperature optimum in Geotrichum: 45 °C (assay at) [Yaoi 2007]
Crystal structure in Geotrichum: by using the hanging-drop vapor-diffusion method. X-ray crystal structure of the OXG-RCBH-substrate complex is determined to a resolution of 2.4 A. OXG-RCBH consists of two seven bladed beta-propeller domains. There is a large cleft between the two domains, and a unique loop encloses one side of the active site cleft. Substrate bound to the cleft, and its reducing end is arranged near the loop region that is believed to impart OXG-RCBH with its activity [Yaoi 2007]
Cloning in Geotrichum: overexpressed in Escherichia coli BL21(DE3) as a His-tagged fusion protein [Yaoi 2007]
Purification in Geotrichum: purified by using a HiTrap DEAE FF column [Yaoi 2007]
Names used in Geotrichum: oligoxyloglucan reducing end-specific cellobiohydrolase [Yaoi 2007]; OXG-RCBH [Yaoi 2007]

References:
[Yaoi 2002] Yaoi, K.; Mitsuishi, Y. Purification, characterization, cloning, and expression of a novel xyloglucan-specific glycosidase, oligoxyloglucan reducing end-specific cellobiohydrolase (2002), J. Biol. Chem., 277, 48276-48281.
[Yaoi 2003] Yaoi, K.; Kondo, H.; Suzuki, M.; Noro, N.; Tsuda, S.; Mitsuishi, Y. Crystallization and preliminary X-ray crystallographic study on a xyloglucan-specific exo-beta-glycosidase, oligoxyloglucan reducing-end specific cellobiohydrolase (2003), Acta Crystallogr. Sect. D, 59, 1838-1839.
[Yaoi 2005] Yaoi, K.; Kondo, H.; Noro, N.; Suzuki, M.; Tsuda, S.; Mitsuishi, Y. Functions and structures of xyloglucan hydrolases belonging to glycoside hydrolase family 74 (2005), J. Appl. Glycosci., 52, 169-176.
[Yaoi 2004] Yaoi, K.; Kondo, H.; Noro, N.; Suzuki, M.; Tsuda, S.; Mitsuishi, Y. Tandem repeat of a seven-bladed beta-propeller domain in oligoxyloglucan reducing-end-specific cellobiohydrolase (2004), Structure, 12, 1209-1217.
[Yaoi 2007] Yaoi, K.; Kondo, H.; Hiyoshi, A.; Noro, N.; Sugimoto, H.; Tsuda, S.; Mitsuishi, Y.; Miyazaki, K. The structural basis for the exo-mode of action in GH74 oligoxyloglucan reducing end-specific cellobiohydrolase (2007), J. Mol. Biol., 370, 53-62.